Gins4 (MGI:MGI:1923847)
GO-CAM causal activity model. Organism: Mus musculus.

Annotated activities:
- Gins4 acts causally upstream of or within inner cell mass cell proliferation [mutant phenotype: PMID 24244394]
- Gins4 has protein binding; input Gins1 [physical interaction: PMID 16338220]
Other statements:
- Gins4 (located in cytoplasm) [direct assay: PMID 16338220]
- Gins4 (located in nucleus) [direct assay: PMID 16338220]